SynGO synapse annotation of Dnm1l
Organism: Rattus norvegicus
Type: Gene Ontology causal activity model
Rationale: Both peak fluorescence and rate of synaptopHluorin re-uptake in Drp1 depleted cells were decreased when compared with scrambled shRNA controls (Fig. 5e). Drp1 depletion was rescued by overexpression of an shRNA-resistant Drp1 construct (Fig. 5f). Drp1-shRNA-expressing synapses showed multiple large vesicular structures (Fig. 7b). In addition, measurable synaptic vesicle area in electron micrographs of Drp1-depleted synapses was more variable and contained larger vesicles than controls (Fig. 7c).. Experimental description: From the methods, "Primary rat hippocampal neurons were prepared as described previously..."
Gene products: Dnm1l

Annotated activities:
1. activity of Dnm1l [RNAi, cell-based assay, electron microscopy, genetically encoded fluorescent electrophysiology assay: PMID 23792689]
   part of: synaptic vesicle endocytosis (occurs in hippocampal formation) [PMID 23792689]